Compound: Multiflorine
KEGG compound C10775

[Properties]
  Formula: C15H22N2O
  Exact mass: 246.1732
  Mol weight: 246.35

[Cross-references]
  CAS: 529-80-6
  PubChem: 12958
  KNApSAcK: C00002228
  NIKKAJI: J12.718C
